L-methionine biosynthesis via de novo pathway in Cupriavidus necator (Alcaligenes eutrophus) (Ralstonia eutropha)

Class: Amino-acid biosynthesis

Sub-pathway: L-methionine from L-homocysteine (MetE route)
Step 1 of 1: 5-methyltetrahydropteroyltriglutamate--homocysteine methyltransferase, gene metE, UniProt Q9F187, EC 2.1.1.14
  5-methyltetrahydropteroyltri-L-glutamate + L-homocysteine = tetrahydropteroyltri-L-glutamate + L-methionine [RHEA:21196]
  Cofactors: Zn(2+)
  Function: Catalyzes the transfer of a methyl group from 5-methyltetrahydrofolate to homocysteine resulting in methionine formation.
  Evidence for the pathway: by sequence model
